Possible Homo sapiens genes, matched automatically to the figure's text: ESR1, IGF1, IGF1R, MTOR, GSK3B, RPS6

Caption: Model for E2-induced signal transduction pathways in the uterine epithelium leading to DNA and protein synthesis. E2 binds to its receptor, ESR1, thereby conveying a signal to stimulate DNA and protein synthesis in the uterine epithelium. In the case of DNA synthesis, this is through an IGF1-mediated paracrine pathway (dotted red line indicates the interface between stromal and epithelial cells) that results in cyclin D1 being accumulated in the epithelial nuclei. This pathway is inhibited by P4 (). At the same time E2 stimulates another pathway in either an autocrine or paracrine manner, which remains to be determined via PKC to mTOR to stimulate protein synthesis. This PKC-stimulated pathway runs in parallel to the IGF1-mediated one but unlike the IGF1R pathway, this pathway is not inhibited by P4. Nevertheless it too is required for successful entry into DNA synthesis following E2 stimulation.
Paper: Activation of protein synthesis in mouse uterine epithelial cells by estradiol-17β is mediated by a PKC–ERK1/2–mTOR signaling pathway. Yuxiang Wang, et al. Proc Natl Acad Sci U S A. 2015 Mar 17;112(11):E1382-E1391. PMC4371960, F6
Pathway figure: E2-induced signal transduction pathways in the uterine epithelium leading to DNA and protein synthesis
